S1P synthesis and influence on cDC migration
Beyond CCR7: dendritic cell migration in type 2 inflammation. Audrey Meloun, et al. Front Immunol. 2025;16(NA). PMC11906670, F3

Pathway of S1P synthesis and influence on cDC migration. S1P is synthesized through the hydrolysis of sphingomyelin, a major sphingolipid in the plasma membrane, into ceramide. Ceramide is then metabolized by ceramidase into sphingosine, which is subsequently phosphorylated by SphK1/2 to produce S1P. S1P can be exported from cells via membrane transporters and acts through G-protein-coupled receptors, S1PR1-5. When S1P binds to S1PR1 on immune cells (such as T cells, B cells, and cDCs) residing in LNs, it promotes their exit from the LNs by overriding retention signals mediated by CCR7. This process involves S1P-driven migration of these cells through efferent lymphatics into the thoracic duct, ultimately reaching the bloodstream. Notably, cDC2s, but not cDC1s, migrate out of the LNs. This difference is likely due to variations in CCR7 expression, with cDC1s exhibiting higher CCR7 levels, leading to their retention in the LNs. In situations where CCR7 is not strongly upregulated on tissue cDCs, S1P/S1PR interactions may also facilitate the migration of cDCs from peripheral tissues to dLNs. Figure created with Biorender

Candidate Homo sapiens genes, from OCR of the figure and alias matching: S1PR3, S1PR5, S1PR4, S1PR2, S1PR1, SPHK1, SPHK2, CCR7, CCL21, CCL19
